Organism: Homo sapiens
Assembly: Heterotrimer

Components:
1. FAD(3-) (CHEBI:57692), 1 copy
2. KDM1A (Lysine-specific histone demethylase 1A, UniProt O60341), 1 copy
3. HDAC2 (Histone deacetylase 2, UniProt Q92769), 1 copy
4. RCOR1 (REST corepressor 1, UniProt Q9UKL0), 1 copy

EC: 3.5.1.98, 1.14.99.66
Rhea reactions: RHEA:58196, RHEA:60244
Evidence: biological system reconstruction evidence based on paralogy evidence used in manual assertion (ECO:0005546)
References: PMID 32101746, PMID 16140033

Complex: CoREST transcriptional corepressor complex, RCOR1-HDAC2 variant
Complex Portal accession: CPX-9065
Also called: RCOR1-LST1-HDAC1 complex

Class I histone deacetylase complex unique in containing both histone demethylase and deacetylase enzymes, KDM1A and HDAC1/2 respectively. Acts as a transcriptional repressor, by acting as an epigenetic eraser removing methyl and acetyl groups from histone tails. This results in the loss of binding sites for regulatory reader proteins and causes chromatin compaction by restoring the positive charge on histone tails. Regulates neuronal differentiation gene expression and stem cell fate and development.

Properties: The RCOR protein serves as a scaffold for complex assembly. HDAC1/2 and KDM1A enzymes are sited at opposite ends of the RCOR molecule however their enzymatic activities have been shown to be coupled and they mutually influence each other. The RCOR protein also acts to bind the complex to nucleosomal DNA.

Gene Ontology: FAD-dependent H3K4me/H3K4me3 demethylase activity (GO:0140682); transcription repressor complex (GO:0017053); histone H3K9 deacetylase activity (GO:0032129); negative regulation of DNA-templated transcription (GO:0045892)